MNXR203875: reaction in the MetaNetX namespace

Reaction: 15-DMT or M-III, 15-O-desmethyl tacrolimus [side 1] = 15-DMT or M-III, 15-O-desmethyl tacrolimus [side 2]
Mass and charge balanced. Transport between compartments.

The same reaction in each source database:
- VMH 15DMTitr: 15-DMT or M-III, 15-O-desmethyl tacrolimus [endoplasmic reticulum] => 15-DMT or M-III, 15-O-desmethyl tacrolimus [cytosol]
- VMH 15DMTtep: 15-DMT or M-III, 15-O-desmethyl tacrolimus [cytosol] => 15-DMT or M-III, 15-O-desmethyl tacrolimus [extracellular]
